ModelSEED model template for fungi. Each reaction is followed by the functional roles that bring it into a model.

NADP + dTDP-6-deoxy-L-talose <=> NADPH + H+ + dTDP-4-oxo-L-rhamnose (rxn02002; conditional)
  requires: dTDP-6-deoxy-L-talose 4-dehydrogenase (EC 1.1.1.134)
2 S-Adenosyl-L-methionine + dTDP-3-amino-3,4,6-trideoxy-alpha-D-glucose <=> 2 S-Adenosyl-homocysteine + 2 H+ + dTDP-alpha-D-desosamine (rxn03814; conditional)
NADP + dTDP-D-fucose <=> NADPH + H+ + dTDP-4-oxo-6-deoxy-D-glucose (rxn03957; conditional)
  requires: dTDP-4-dehydro-6-deoxyglucose reductase (EC 1.1.1.266)
dTDP-4-oxo-6-deoxy-D-glucose <=> dTDP-3-oxo-6-deoxy-alpha-D-glucose (rxn03806; conditional)
dTDP-4-amino-4,6-dideoxy-D-glucose <=> NH3 + dTDP-3-oxo-4,6-dideoxy-D-glucose (rxn14293; conditional)
L-Glutamate + dTDP-3-oxo-4,6-dideoxy-D-glucose <=> 2-Oxoglutarate + dTDP-3-amino-3,4,6-trideoxy-D-glucose (rxn04288; conditional)
2-Oxoglutarate + dTDP-4-amino-4,6-dideoxy-D-glucose <=> L-Glutamate + dTDP-4-oxo-6-deoxy-D-glucose (rxn01999; conditional)
  requires: Lipopolysaccharide biosynthesis protein RffA
L-Glutamate + dTDP-3-oxo-6-deoxy-D-glucose <=> 2-Oxoglutarate + dTDP-3-amino-3,6-dideoxy-D-glucose (rxn04285; conditional)
  requires: dTDP-3-amino-3,6-dideoxy-alpha-D-glucopyranose transaminase (EC 2.6.1.89)
2 S-Adenosyl-L-methionine + dTDP-3-amino-3,6-dideoxy-D-glucose <=> 2 S-Adenosyl-homocysteine + 2 H+ + dTDP-D-mycaminose (rxn04301; conditional)
dTDP-4-oxo-6-deoxy-D-glucose <=> H2O + dTDP 1-ester with (6R)-5,6-dihydro-4-hydroxy-6-methyl-5-oxo-2H-pyran (rxn04290; gapfilling)
NADPH + H+ + dTDP 1-ester with (6R)-5,6-dihydro-4-hydroxy-6-methyl-5-oxo-2H-pyran <=> NADP + dTDP-4-oxo-2,6-dideoxy-D-allose (rxn04291; gapfilling)
dTDP-4-oxo-2,6-dideoxy-D-allose <=> dTDP-4-oxo-2,6-dideoxy-L-mannose (rxn04295; gapfilling)
NADPH + H+ + dTDP-4-oxo-2,6-dideoxy-L-mannose <=> NADP + dTDP-L-olivose (rxn04296; gapfilling)
S-Adenosyl-L-methionine + dTDP-L-olivose <=> S-Adenosyl-homocysteine + H+ + dTDP-L-oleandrose (rxn04294; gapfilling)
NADPH + H+ + dTDP 1-ester with (6R)-5,6-dihydro-4-hydroxy-6-methyl-5-oxo-2H-pyran <=> NADP + dTDP-4-oxo-2,6-dideoxy-D-glucose (rxn04292; gapfilling)
S-Adenosyl-L-methionine + dTDP-4-oxo-2,6-dideoxy-L-mannose <=> S-Adenosyl-homocysteine + H+ + dTDP-3-methyl-4-oxo-2,6-dideoxy-L-glucose (rxn04297; conditional)
NADPH + H+ + dTDP-3-methyl-4-oxo-2,6-dideoxy-L-glucose <=> NADP + dTDP-L-mycarose (rxn04298; gapfilling)
dTDP-4-oxo-6-deoxy-D-glucose <=> dTDP-4-oxo-6-deoxy-D-allose (rxn04299; conditional)
dTDP 1-ester with (6R)-5,6-dihydro-4-hydroxy-6-methyl-5-oxo-2H-pyran <=> dTDP 1-ester with (6S)-5,6-dihydro-4-hydroxy-6-methyl-5-oxo-2H-pyran (rxn04302; gapfilling)
dTDP-4-oxo-2,6-dideoxy-L-mannose <=> dTDP 1-ester with 2,6-dideoxy-L-erythro-hexopyranos-3-ulose (rxn14295; conditional)
NADPH + H+ + dTDP-3-methyl-4-oxo-2,6-dideoxy-L-glucose <=> NADP + dTDP-beta-L-mycarose (rxn14389; gapfilling)

Name of this pathway: Polyketide sugar unit biosynthesis